benzo(a)pyrene-1,6-quinone
Homo sapiens, Comparative Toxicogenomics Database, MeSH C030233

Benzo(a)pyrene-1,6-quinone results in increased phosphorylation of protein:
- EGFR, PLCG1, STAT1, STAT5A, STAT5B (PMID 19166869)

Benzo(a)pyrene-1,6-quinone affects the localization of protein:
- STAT5A (PMID 19166869)

Benzo(a)pyrene-1,6-quinone results in increased expression of mRNA:
- VCAM1 (PMID 31953210)

Interactions in context:
- AKR1A1 protein results in increased reduction of and affects the activity of benzo(a)pyrene-1,6-quinone (PMID 21910479)
- AKR1B10 protein results in increased reduction of and affects the activity of benzo(a)pyrene-1,6-quinone (PMID 21910479)
- AKR1C1 protein results in increased reduction of and affects the activity of benzo(a)pyrene-1,6-quinone (PMID 21910479)
- AKR1C2 protein results in increased reduction of and affects the activity of benzo(a)pyrene-1,6-quinone (PMID 21910479)
- AKR1C3 protein results in increased reduction of and affects the activity of benzo(a)pyrene-1,6-quinone (PMID 21910479)
- [AKR7A2 protein co-treated with NADP] results in increased reduction of and affects the activity of benzo(a)pyrene-1,6-quinone (PMID 21910479)
- AKR7A3 protein results in increased reduction of and affects the activity of benzo(a)pyrene-1,6-quinone (PMID 21910479)
- [[CYP2S1 protein co-treated with cumene hydroperoxide] results in increased oxidation of Benzo(a)pyrene] which results in increased abundance of benzo(a)pyrene-1,6-quinone (PMID 19713358)
- [[CYP2S1 protein co-treated with Hydrogen Peroxide] results in increased oxidation of Benzo(a)pyrene] which results in increased abundance of benzo(a)pyrene-1,6-quinone (PMID 19713358)
- [NQO1 protein co-treated with NADP] results in increased reduction of and affects the activity of benzo(a)pyrene-1,6-quinone (PMID 21910479)

Effects on cell and tissue processes:
- benzo(a)pyrene-1,6-quinone affects heterotypic cell-cell adhesion, in Endothelial Cells, Cell Line (PMID 31953210)
- benzo(a)pyrene-1,6-quinone results in increased leukocyte adhesion to vascular endothelial cell, in Endothelial Cells, Cell Line (PMID 31953210)
- benzo(a)pyrene-1,6-quinone results in increased positive regulation of reactive oxygen species biosynthetic process, in Breast, Cell Line, Tumor (PMID 25781201)
- benzo(a)pyrene-1,6-quinone results in increased positive regulation of reactive oxygen species biosynthetic process, in Breast, Epithelial Cells, Cells, Cultured (PMID 25781201)
- Antimycin A inhibits the reaction [[benzo(a)pyrene-1,6-quinone affects reactive oxygen species metabolic process] which results in increased abundance of Hydrogen Peroxide], in Endothelial Cells, Cell Line, Mitochondria (PMID 31953210)
- Antimycin A promotes the reaction [[benzo(a)pyrene-1,6-quinone affects reactive oxygen species metabolic process] which results in increased abundance of Hydrogen Peroxide], in Endothelial Cells, Cell Line (PMID 31953210)
- benzo(a)pyrene-1,6-quinone affects reactive oxygen species metabolic process, in Endothelial Cells, Cell Line (PMID 31953210)
- benzo(a)pyrene-1,6-quinone affects reactive oxygen species metabolic process, in Endothelial Cells, Cell Line, Mitochondria (PMID 31953210)
- [benzo(a)pyrene-1,6-quinone affects reactive oxygen species metabolic process] which results in increased abundance of Hydrogen Peroxide, in Endothelial Cells, Cell Line (PMID 31953210)
- [benzo(a)pyrene-1,6-quinone affects reactive oxygen species metabolic process] which results in increased abundance of Hydrogen Peroxide, in Endothelial Cells, Cell Line, Mitochondria (PMID 31953210)
- [benzo(a)pyrene-1,6-quinone affects reactive oxygen species metabolic process] which results in increased abundance of Reactive Oxygen Species, in Endothelial Cells, Cell Line, Mitochondria (PMID 31953210)
- [benzo(a)pyrene-1,6-quinone affects reactive oxygen species metabolic process] which results in increased abundance of Superoxides, in Endothelial Cells, Cell Line (PMID 31953210)
- [benzo(a)pyrene-1,6-quinone affects reactive oxygen species metabolic process] which results in increased abundance of Superoxides, in Endothelial Cells, Cell Line, Mitochondria (PMID 31953210)
- Ethidium promotes the reaction [[benzo(a)pyrene-1,6-quinone affects reactive oxygen species metabolic process] which results in increased abundance of Hydrogen Peroxide], in Endothelial Cells, Cell Line (PMID 31953210)
- [Rotenone co-treated with benzo(a)pyrene-1,6-quinone] affects reactive oxygen species metabolic process, in Endothelial Cells, Cell Line (PMID 31953210)
- [[Rotenone co-treated with benzo(a)pyrene-1,6-quinone] affects reactive oxygen species metabolic process] which results in increased abundance of Hydrogen Peroxide, in Endothelial Cells, Cell Line (PMID 31953210)
- Rotenone inhibits the reaction [[benzo(a)pyrene-1,6-quinone affects reactive oxygen species metabolic process] which results in increased abundance of Hydrogen Peroxide], in Endothelial Cells, Cell Line, Mitochondria (PMID 31953210)
- benzo(a)pyrene-1,6-quinone affects superoxide anion generation, in Endothelial Cells, Cell Line, Mitochondria (PMID 31953210)
- benzo(a)pyrene-1,6-quinone affects superoxide anion generation, in Endothelial Cells, Cell Line (PMID 31953210)
- [benzo(a)pyrene-1,6-quinone affects superoxide anion generation] which results in increased abundance of Superoxides, in Endothelial Cells, Cell Line, Mitochondria (PMID 31953210)
- [benzo(a)pyrene-1,6-quinone affects superoxide anion generation] which results in increased abundance of Superoxides, in Endothelial Cells, Cell Line (PMID 31953210)
